MNXR123162: RXN0-307.c

Reaction: NADH (MNXM10) + an oxidized hybrid-cluster protein (MNXM20130) = a reduced hybrid-cluster protein (MNXM21497) + NAD(+) (MNXM8)
Not balanced or not checked.
EC numbers: 1.-.-.-; 1.6; 1.6.-.-

The same reaction in each source database:
- MetaCyc RXN0-307: a reduced hybrid-cluster protein + NAD+ <= an oxidized hybrid-cluster protein + NADH
- ModelSEED rxn26036 (RXN0-307.c): NADH + Ox-Hybrid-Cluster-Proteins = NAD + Red-Hybrid-Cluster-Proteins
